Reaction: thymine (MNXM1369302) + H(+) (MNXM1) + NADPH (MNXM738702) = (R)-5,6-Dihydrothymine (MNXM1372218) + NADP(+) (MNXM5)
Mass and charge balanced.
Compounds:
- thymine (MNXM1369302; chebi:17821), C5H6N2O2, charge 0, SMILES CC1=CNC(=O)NC1=O
- H(+) (MNXM1; mnx:PROTON), H, charge 1, SMILES [H+]
- NADPH (MNXM738702; chebi:57783), C21H26N7O17P3, charge -4, SMILES NC(=O)C1=CN([C@@H]2O[C@H](COP(=O)([O-])OP(=O)([O-])OC[C@H]3O[C@@H](N4C=NC5=C4N=CN=C5N)[C@H](OP(=O)([O-])[O-])[C@@H]3O)[C@@H](O)[C@H]2O)C=CC1
- (R)-5,6-Dihydrothymine (MNXM1372218; chebi:176874), C5H8N2O2, charge 0, SMILES C[C@@H]1CNC(=O)NC1=O
- NADP(+) (MNXM5; chebi:58349), C21H25N7O17P3, charge -3, SMILES NC(=O)C1=CC=C[N+]([C@@H]2O[C@H](COP(=O)([O-])OP(=O)([O-])OC[C@H]3O[C@@H](N4C=NC5=C4N=CN=C5N)[C@H](OP(=O)([O-])[O-])[C@@H]3O)[C@@H](O)[C@H]2O)=C1

The same reaction in each source database:
- KEGG: (R)-5,6-Dihydrothymine + NADP+ <=> Thymine + NADPH + H+

Names: 5,6-dihydrothymine:NADP+ oxidoreductase; dihydropyrimidine dehydrogenase (NADP(+))
EC numbers: 1.3.1.2 (dihydropyrimidine dehydrogenase (NADP(+)))
Source identifiers: KEGG R01415
MetaNetX MNXR198957
